# Respiratory chain complex I (beta subunit), mitochondrial

Organism: Homo sapiens
Source: CORUM
Cell line: HEK 293 cells; 143B osteosarcoma cells
Purification: far western blotting; blue native page
Reference: PMID 15317750

Complex I couples the transfer of two electrons from NADH to ubiquinone to the translocation of four protons across the mitochondrial inner membrane. Complex I is an L-shaped molecule with one arm embedded in the mitochondrial inner membane and one arm protruding into the matrix, the peripheral arm. The assembly of complex I is a semi-sequential process in which different preassembled subcomplexes are joined to form the holoenzyme. The authors assume an additional component (homolog to the bovine 10.6K protein).

Subunits (16):
- COXFA4 (cytochrome c oxidase associated subunit FA4): Cytochrome c oxidase subunit NDUFA4
- MT-ND4 (mitochondrially encoded NADH dehydrogenase 4): NADH-ubiquinone oxidoreductase chain 4
- MT-ND5 (mitochondrially encoded NADH dehydrogenase 5): NADH-ubiquinone oxidoreductase chain 5
- NDUFAB1 (NADH:ubiquinone oxidoreductase subunit AB1): Acyl carrier protein, mitochondrial
- NDUFB1 (NADH:ubiquinone oxidoreductase subunit B1): NADH dehydrogenase [ubiquinone] 1 beta subcomplex subunit 1
- NDUFB10 (NADH:ubiquinone oxidoreductase subunit B10): NADH dehydrogenase [ubiquinone] 1 beta subcomplex subunit 10
- NDUFB11 (NADH:ubiquinone oxidoreductase subunit B11): NADH dehydrogenase [ubiquinone] 1 beta subcomplex subunit 11, mitochondrial
- NDUFB2 (NADH:ubiquinone oxidoreductase subunit B2): NADH dehydrogenase [ubiquinone] 1 beta subcomplex subunit 2, mitochondrial
- NDUFB3 (NADH:ubiquinone oxidoreductase subunit B3): NADH dehydrogenase [ubiquinone] 1 beta subcomplex subunit 3
- NDUFB4 (NADH:ubiquinone oxidoreductase subunit B4): NADH dehydrogenase [ubiquinone] 1 beta subcomplex subunit 4
- NDUFB5 (NADH:ubiquinone oxidoreductase subunit B5): NADH dehydrogenase [ubiquinone] 1 beta subcomplex subunit 5, mitochondrial
- NDUFB6 (NADH:ubiquinone oxidoreductase subunit B6): NADH dehydrogenase [ubiquinone] 1 beta subcomplex subunit 6
- NDUFB7 (NADH:ubiquinone oxidoreductase subunit B7): NADH dehydrogenase [ubiquinone] 1 beta subcomplex subunit 7
- NDUFB8 (NADH:ubiquinone oxidoreductase subunit B8): NADH dehydrogenase [ubiquinone] 1 beta subcomplex subunit 8, mitochondrial
- NDUFB9 (NADH:ubiquinone oxidoreductase subunit B9): NADH dehydrogenase [ubiquinone] 1 beta subcomplex subunit 9
- NDUFC2 (NADH:ubiquinone oxidoreductase subunit C2): NADH dehydrogenase [ubiquinone] 1 subunit C2

Synonyms: NADH:ubiquinone oxidoreductase (EC 1.6.5.3) beta subunit
Functions: mitochondrial inner membrane; oxidative phosphorylation; aerobic respiration; respiratory electron transport chain; protein-containing complex assembly; proton transmembrane transport
